MNXR107076: arachidonate:oxygen 8-oxidoreductase

Reaction: (5Z,8Z,11Z,14Z)-eicosatetraenoate (MNXM1107770) + O2 (MNXM735438) = (8R)-hydroperoxy-(5Z,9E,11Z,14Z)-eicosatetraenoate (MNXM3200)
Mass and charge balanced.
Compounds:
- (5Z,8Z,11Z,14Z)-eicosatetraenoate (MNXM1107770; chebi:32395), C20H31O2, charge -1, SMILES CCCCC/C=C\C/C=C\C/C=C\C/C=C\CCCC(=O)[O-]
- O2 (MNXM735438; chebi:15379), O2, charge 0, SMILES O=O
- (8R)-hydroperoxy-(5Z,9E,11Z,14Z)-eicosatetraenoate (MNXM3200; chebi:57447), C20H31O4, charge -1, SMILES CCCCC/C=C\C/C=C\C=C\[C@@H](C/C=C\CCCC(=O)[O-])OO
EC numbers: 1.13.11.40 (arachidonate 8-lipoxygenase)

The same reaction in each source database:
- KEGG R01594 (arachidonate:oxygen 8-oxidoreductase): Arachidonate + Oxygen <=> 8(R)-HPETE
- Rhea 14985: (5Z,8Z,11Z,14Z)-eicosatetraenoate + O2 = (8R)-hydroperoxy-(5Z,9E,11Z,14Z)-eicosatetraenoate
- ModelSEED rxn01165 (Arachidonate:oxygen 8-oxidoreductase; R01594): O2 + Arachidonate = 8(R)-HPETE
